A compound

Properties
* Formula: C21H30O4
* Exact mass: 346.2144
* Mol weight: 346.46

Reactions
* 3alpha,21-Dihydroxy-5beta-pregnane-11,20-dione + NAD+ <=> this compound + NADH + H+ (R04842, EC 1.1.1.50)
* 3alpha,21-Dihydroxy-5beta-pregnane-11,20-dione + NADP+ <=> this compound + NADPH + H+ (R04843, EC 1.1.1.50)
* 11-Dehydrocorticosterone <=> this compound (R08994)

Pathways
* Steroid hormone biosynthesis (map00140)

Classification
* Lipids > ST  Sterol lipids > ST02 Steroids > ST0203 C21 steroids (gluco/mineralocorticoids, progestogins) and derivatives

This compound is 21-Hydroxy-5beta-pregnane-3,11,20-trione.
KEGG compound C05477

Cross-references
* PubChem: 7837
* ChEBI: 1298
* LIPIDMAPS: LMST02030196
* J-GLOBAL: J2.755.994H
